EC 3.5.3.12: agmatine deiminase (BRENDA) (part 2 of 3)
Reaction: agmatine + H2O = N-Carbamoylputrescine + NH3

KM:
- 0.012 mM for agmatine; Zea mays [Yanagisawa 2001]
- 0.016 mM for agmatine (pH 7.0, 30°C); Cucumis sativus [Sakakibara 2003]
- 0.033 mM for agmatine (wild-type, pH 8.0, 37°C); Helicobacter pylori [Jones 2010a]
- 0.07 mM for agmatine (pH 7.0, 37°C); Campylobacter jejuni subsp. jejuni serotype O:2 [Shek 2017]
- 0.17 mM for agmatine (mutant D198A, pH 8.0, 37°C); Helicobacter pylori [Jones 2010a]
- 0.19 mM for agmatine; Zea mays [Yanagisawa 1981, Park 1991]
- 0.33 mM for agmatine (pH 7.5, 25°C); Listeria monocytogenes serotype 1/2a [Soares 2016]
- 0.6 mM for agmatine; Pseudomonas aeruginosa [Nakada 2003]
- 0.65 mM for agmatine (at 25°C and pH 7.5); Listeria monocytogenes [Cheng 2013]
- 0.76 mM for agmatine; Arachis hypogaea [Sindhu 1979, Yanagisawa 1981]
- 0.8 mM for agmatine; Evernia prunastri [Legaz 1983]
- 15 mM for agmatine; Oryza sativa [Chaudhuri 1985, Park 1991]
- 2.5 mM for agmatine; Glycine max [Park 1991]
- 6.67 mM for agmatine; Selenomonas ruminantium [Liao 2008]

kcat:
- 0.0047 s-1 for agmatine (mutant D198A, pH 8.0, 37°C); Helicobacter pylori [Jones 2010a]
- 0.00533 s-1 for agmatine (pH 7.0, 37°C); Campylobacter jejuni subsp. jejuni serotype O:2 [Shek 2017]
- 0.082 s-1 for agmatine (wild-type, pH 8.0, 37°C); Helicobacter pylori [Jones 2010a]
- 0.517 s-1 for agmatine (pH 7.5, 25°C); Listeria monocytogenes serotype 1/2a [Soares 2016]
- 34.28 s-1 for agmatine (at 25°C and pH 7.5); Listeria monocytogenes [Cheng 2013]
- 8 s-1 for agmatine; Pseudomonas aeruginosa [Nakada 2003]

kcat/KM:
- 0.0000038 mM-1 s-1 for Ac-SGRGK (wild-type, pH 8.0, 37°C); Helicobacter pylori [Jones 2010a]
- 0.000017 mM-1 s-1 for L-arginine (wild-type, pH 8.0, 37°C); Helicobacter pylori [Jones 2010a]
- 0.0000235 mM-1 s-1 for Ac-SGRGK (mutant D198A, pH 8.0, 37°C); Helicobacter pylori [Jones 2010a]
- 0.000033 mM-1 s-1 for streptomycin (mutant D198A, pH 8.0, 37°C); Helicobacter pylori [Jones 2010a]
- 0.0000377 mM-1 s-1 for streptomycin (wild-type, pH 8.0, 37°C); Helicobacter pylori [Jones 2010a]
- 0.0000678 mM-1 s-1 for guanidine (mutant D198A, pH 8.0, 37°C); Helicobacter pylori [Jones 2010a]
- 0.000072 mM-1 s-1 for N-alpha-benzoyl-L-arginine amide (wild-type, pH 8.0, 37°C); Helicobacter pylori [Jones 2010a]
- 0.0000812 mM-1 s-1 for guanidine (wild-type, pH 8.0, 37°C); Helicobacter pylori [Jones 2010a]
- 0.0000847 mM-1 s-1 for N-alpha-benzoyl-L-arginine ethyl ester (wild-type, pH 8.0, 37°C); Helicobacter pylori [Jones 2010a]
- 0.0001038 mM-1 s-1 for N-alpha-benzoyl-L-arginine methyl ester (wild-type, pH 8.0, 37°C); Helicobacter pylori [Jones 2010a]
- 0.0001285 mM-1 s-1 for N-alpha-benzoyl-L-arginine amide (mutant D198A, pH 8.0, 37°C); Helicobacter pylori [Jones 2010a]
- 0.0001383 mM-1 s-1 for N-alpha-benzoyl-L-arginine ethyl ester (mutant D198A, pH 8.0, 37°C); Helicobacter pylori [Jones 2010a]
- 0.000149 mM-1 s-1 for L-arginine (mutant D198A, pH 8.0, 37°C); Helicobacter pylori [Jones 2010a]
- 0.0002183 mM-1 s-1 for N-alpha-benzoyl-L-arginine methyl ester (mutant D198A, pH 8.0, 37°C); Helicobacter pylori [Jones 2010a]
- 0.0283 mM-1 s-1 for agmatine (mutant D198A, pH 8.0, 37°C); Helicobacter pylori [Jones 2010a]
- 0.136 mM-1 s-1 for agmatine (pH 9.0, 25°C); Pseudomonas aeruginosa PA14 [Williams 2010]
- 1.57 mM-1 s-1 for agmatine (pH 7.5, 25°C); Listeria monocytogenes serotype 1/2a [Soares 2016]
- 2.45 mM-1 s-1 for agmatine (wild-type, pH 8.0, 37°C); Helicobacter pylori [Jones 2010a]
- 2.624 mM-1 s-1 for agmatine (pH 9.0, 37°C); Pseudomonas aeruginosa PA14 [Williams 2010]
- 53 mM-1 s-1 for agmatine (at 25°C and pH 7.5); Listeria monocytogenes [Cheng 2013]

Specific activity:
- 0.0002 µmol/min/mg (strain FA-1, 25 mM glucose, without agmatine); Streptococcus ratti [Griswold 2009]
- 0.004 µmol/min/mg (strain FA-1, 25 mM galactose, without agmatine); Streptococcus ratti [Griswold 2009]
- 0.006 µmol/min/mg (25 mM glucose + 10 mM agmatine); Streptococcus downei [Griswold 2009]
- 0.0097 µmol/min/mg (25 mM sorbitol + 10 mM agmatine); Streptococcus sobrinus [Griswold 2009]
- 0.01 µmol/min/mg (crude extract of enzyme); Zea mays [Yanagisawa 2001]
- 0.01055 µmol/min/mg (pH 9.0, 25°C); Pseudomonas aeruginosa PA14 [Williams 2010]
- 0.0109 µmol/min/mg (25 mM sorbitol + 10 mM agmatine); Streptococcus criceti [Griswold 2009]
- 0.015 µmol/min/mg (enzyme activity of shoots grown for 7 days at 25°C in the dark and light respectively); Zea mays [Yanagisawa 2001]
- 0.015 µmol/min/mg (pH 9.0, 37°C); Pseudomonas aeruginosa PA14 [Williams 2010]
- 0.016 µmol/min/mg (25 mM glucose + 10 mM agmatine); Streptococcus sobrinus [Griswold 2009]
- 0.02 µmol/min/mg (strain FA-1, 250 mM glucose, without agmatine); Streptococcus ratti [Griswold 2009]
- 0.03 µmol/min/mg (strain FA-1, 250 mM glucose + 10 mM agmatine); Streptococcus ratti [Griswold 2009]
- 0.032 µmol/min/mg (strain FA-1, 25 mM glucose + 10 mM agmatine); Streptococcus ratti [Griswold 2009]
- 0.034 µmol/min/mg (strain FA-1, 25 mM galactose + 10 mM agmatine); Streptococcus ratti [Griswold 2009]
- 0.04 µmol/min/mg (strain FA-1, 250 mM galactose, without agmatine); Streptococcus ratti [Griswold 2009]
- 0.052 µmol/min/mg (strain BHT, 25 mM glucose + 10 mM agmatine); Streptococcus ratti [Griswold 2009]
- 0.058 µmol/min/mg (strain FA-1, 250 mM galactose + 10 mM agmatine); Streptococcus ratti [Griswold 2009]
- 0.058 µmol/min/mg (strain UA159, 25 mM glucose + 10 mM agmatine); Streptococcus mutans [Griswold 2009]
- 0.078 µmol/min/mg (strain GS-5, 25 mM galactose + 10 mM agmatine); Streptococcus mutans [Griswold 2009]
- 0.102 µmol/min/mg (strain FA-1, 25 mM glucose + 10 mM agmatine); Streptococcus ratti [Griswold 2009]
- 0.135 µmol/min/mg; Arachis hypogaea [Sindhu 1979]
- 0.17 µmol/min/mg (strain UA159, 25 mM sorbitol + 10 mM agmatine); Streptococcus mutans [Griswold 2009]
- 0.4762 µmol/min/mg (strain UA159, 25 mM galactose + 10 mM agmatine); Streptococcus mutans [Griswold 2009]
- 1.1 µmol/min/mg; Lathyrus sativus [Srivenugopal 1981]
- 14.5 µmol/min/mg (purified enzyme); Cucumis sativus [Sakakibara 2003]
- 16.7 µmol/min/mg; Enterococcus faecalis [Simon 1982]
- 172.2 µmol/min/mg; Glycine max [Park 1991]
- 2.64 µmol/min/mg; Cucumis sativus [Prasad 1986]
- 205.5 µmol/min/mg; Evernia prunastri [Legaz 1983]
- 26.4 µmol/min/mg (purified recombinant wild-type enzyme); Arabidopsis thaliana [Janowitz 2003]
- 32.2 µmol/min/mg (purified enzyme); Zea mays [Yanagisawa 2001]
- 47.31 µmol/min/mg; Oryza sativa [Chaudhuri 1985]
- 5.9 µmol/min/mg (cells in stationary phase of growth); Enterococcus faecalis [Simon 1982]
- 876.3 µmol/min/mg; Zea mays [Yanagisawa 1981]

Function:
- malfunction (deletion of aguA1 significantly impairs Listeria monocytogenes survival both in gastric fluid at pH 2.5 and in mouse stomach); Listeria monocytogenes [Cheng 2013]
- metabolism (the ability of Listeria monocytogenes to survive in extreme environments (i.e. low temperatures and pH) may arise, at least in part, from agmatine catabolism via the agmatine deiminase system. This catabolic pathway utilizes an agmatine deiminase to hydrolyse agmatine into N-carbamoylputrescine, with concomitant release of ammonia, which increases the pH, thus mitigating the ill effects of the acidic environment); Listeria monocytogenes serotype 1/2a [Soares 2016]
- metabolism (the enzyme is involved in putrescine biosynthesis); Enterococcus faecalis [Perez 2017]
- metabolism (the enzyme is involved in the biosynthesis of polyamines); Campylobacter jejuni subsp. jejuni serotype O:2 [Shek 2017]
- physiological function (deletion of the agmatine operon agu2ABCA' reduces biofilm production of strain PA14 following addition of exogenous agmatine); Pseudomonas aeruginosa PA14 [Williams 2010]
- physiological function (deletion of the agmatine operon agu2ABCA', specifically its secreted product Agu2A', reduces biofilm production of strain PA14 following addition of exogenous agmatine); Pseudomonas aeruginosa PA14 [Williams 2010]
- physiological function (putrescine production via the agmatine deiminase pathway increases the growth of Lactococcus lactis and causes the alkalinization of the culture medium); Lactococcus cremoris [del Rio 2015]
- physiological function (the enzyme is involved in Listeria acid tolerance and contributes to the enhanced adaption to acidic conditions in the host gastrointestinal tract); Listeria monocytogenes [Chen 2013]
- physiological function (the enzyme mediates acid tolerance in Listeria monocytogenes); Listeria monocytogenes [Cheng 2013]

Expression:
- presence of an alternate agmatine operon in the Pseudomonas aeruginosa strain PA14 named agu2ABCA' that contains two genes for agmatine deiminases, agu2A and agu2A'. This operon is present in 25% of clinical Pseudomonas aeruginosa isolates. Agmatine induces expression of the operon during the stationary phase of growth and during biofilm growth and agu2ABCA' provides only weak complementation of aguBA, which is induced during log phase; Pseudomonas aeruginosa PA14 [Williams 2010]
- down-regulated (repressed by carbon source); Enterococcus faecalis [Perez 2017]
- up-regulated (enzyme expression is transcriptionally activated by AguR); Enterococcus faecalis [Suarez 2013]
- up-regulated (expression is 9fold increased in the presence of tyrosine); Enterococcus faecalis [Perez 2017]
- up-regulated (induction of the agmatine deiminase system requires agmatine and is optimal at low pH. The VicRK, ComDE, and CiaRH two-component systems influence agmatine deiminase system gene expression in response to acidic and thermal stresses); Streptococcus mutans [Liu 2009b]
- up-regulated (presence of an alternate agmatine operon in the Pseudomonas aeruginosa strain PA14 named agu2ABCA that contains two genes for agmatine deiminases, agu2A and agu2A'. This operon is present in 25% of clinical Pseudomonas aeruginosa isolates. Agmatine induces expression of the operon during the stationary phase of growth and during biofilm growth and agu2ABCA' provides only weak complementation of aguBA, which is induced during log phase); Pseudomonas aeruginosa PA14 [Williams 2010]
- up-regulated (transcription is significantly induced at pH 5.0); Listeria monocytogenes [Cheng 2013]

Localisation:
- cytoplasm; Lactococcus cremoris [del Rio 2015]
- cytosol; Zea mays, Glycine max [Yanagisawa 1981, Park 1991]
- periplasm (isoform Agu2A' contains a twin-arginine translocation signal at its N-terminus and is secreted to the periplasm); Pseudomonas aeruginosa PA14 [Williams 2010]

Source tissue:
- axis; Glycine max [Park 1991]
- cotyledon; Arachis hypogaea, Cucumis sativus [Sindhu 1979, Yanagisawa 1981, Chaudhuri 1985, Prasad 1986]
- embryo; Oryza sativa [Chaudhuri 1985]
- leaf; Zea mays, Brassica oleracea, Arachis hypogaea [Smith 1969, Sindhu 1979, Chaudhuri 1985]
- seed; Zea mays [Sindhu 1979]
- seedling; Zea mays, Avena sativa, Helianthus annuus, Lathyrus sativus, Oryza sativa, Cucumis sativus, Glycine max [Smith 1969, Sindhu 1979, Yanagisawa 1981, Srivenugopal 1981, Chaudhuri 1985, Prasad 1986, Park 1991, Sakakibara 2003]
- shoot; Zea mays [Yanagisawa 1981, Yanagisawa 2001]
- thallus; Evernia prunastri [Legaz 1983]

Post-translational modification:
- glycoprotein (N-glycosylation); Cucumis sativus [Sakakibara 2003]
- proteolytic modification (cleavage of translocation signal); Pseudomonas aeruginosa PA14 [Williams 2010]

Variants:
- mutant strain PAO4541; Pseudomonas aeruginosa [Nakada 2003]
- strain PAO5001, a knockout mutation of Gene PAO0292; Pseudomonas aeruginosa [Nakada 2001]
- C157G (the mutant of inactive isoform AguA2 shows wild type enzyme activity); Listeria monocytogenes [Cheng 2013]
- C180A (site-directed mutagenesis, conserved catalytically relevant Cys, 35% of wild-type activity, inhibition with iodoacetamide is easier abolished by substrate agmatine); Arabidopsis thaliana [Janowitz 2003]
- C315S (enzymatically inactive form); Campylobacter jejuni subsp. jejuni serotype O:2 [Shek 2017]
- C356A (inactive); Listeria monocytogenes [Cheng 2013]
- C361A (20% enzyme activity of wild-type enzyme); Selenomonas ruminantium [Liao 2008]
- C364G (complete loss of activity); Pseudomonas aeruginosa PA14 [Williams 2010]
- C366A (site-directed mutagenesis, conserved catalytically relevant Cys, 15% of wild-type activity, inhibition with iodoacetamide is easier abolished by substrate agmatine); Arabidopsis thaliana [Janowitz 2003]
- D218A (inactive); Listeria monocytogenes [Cheng 2013]
- D218E (inactive); Listeria monocytogenes [Cheng 2013]
- D94A (inactive); Listeria monocytogenes [Cheng 2013]
- D94E (inactive); Listeria monocytogenes [Cheng 2013]
- E155A (inactive); Listeria monocytogenes [Cheng 2013]
- E155D (inactive); Listeria monocytogenes [Cheng 2013]
- G157C (inactive); Listeria monocytogenes [Cheng 2013]
- H216A (inactive); Listeria monocytogenes [Cheng 2013]
- H216R (inactive); Listeria monocytogenes [Cheng 2013]
- R3G/R4S (mutation of the twin-arginine translocation tat-sequence at the N-terminus. Mutant is hardly secreted to periplasm); Pseudomonas aeruginosa PA14 [Williams 2010]

Subunits:
- x * 36000, deglycosylated enzyme, SDS-PAGE, x * 47000, glycosylated enzyme, SDS-PAGE, monomer or dimer; Cucumis sativus [Sakakibara 2003]
- x * 39900, calculated for mature protein; Pseudomonas aeruginosa PA14 [Williams 2010]
- x * 40000, SDS-PAGE; Streptococcus mutans [Marchenko 2015]
- x * 46800, SDS-PAGE; Listeria monocytogenes serotype 1/2a [Soares 2016]
- x * 46800, calculated from amino acid sequence; Listeria monocytogenes [Cheng 2013]
- dimer; Zea mays, Oryza sativa [Chaudhuri 1985, Park 1991]
- dimer (2 * 43000, SDS-PAGE); Zea mays [Yanagisawa 1981]
- dimer (2 * 43000, recombinant His-tagged wild-type enzyme, SDS-PAGE); Arabidopsis thaliana [Janowitz 2003]
- dimer (2 * 95000, SDS-PAGE); Oryza sativa [Chaudhuri 1985]
- heterodimer (1 * 43500 + 1 * 44000, SDS-PAGE); Zea mays [Yanagisawa 2001]
- homodimer (2 * 43000, SDS-PAGE); Pseudomonas aeruginosa [Nakada 2003]
- monomer; Selenomonas ruminantium [Liao 2008]
- monomer (1 * 55000, single polypeptide chain, SDS-PAGE); Lathyrus sativus [Srivenugopal 1981]
- monomer (1 * 70000, SDS-PAGE); Glycine max [Park 1991]
- oligomer (1 * 66000 + 1 * 48000 + 1 * 44000 + 1 * 15000, SDS-PAGE); Cucumis sativus [Prasad 1986]
- tetramer (X-ray crystallography and gel filtration); Enterococcus faecalis [Llacer 2007]

Molecular weight:
- 15000 Da (1 * 66000 + 1 * 48000 + 1 * 44000 + 1 * 15000, SDS-PAGE); Cucumis sativus [Prasad 1986]
- 150000 Da (gel filtration); Cucumis sativus [Prasad 1986]
- 183000 Da; Oryza sativa [Park 1991]
- 183000 Da (gel filtration); Oryza sativa [Chaudhuri 1985]
- 36000 Da (x * 36000, deglycosylated enzyme, SDS-PAGE, x * 47000, glycosylated enzyme, SDS-PAGE, monomer or dimer); Cucumis sativus [Sakakibara 2003]
- 39900 Da (x * 39900, calculated for mature protein); Pseudomonas aeruginosa PA14 [Williams 2010]
- 40000 Da (x * 40000, SDS-PAGE); Streptococcus mutans [Marchenko 2015]
- 41190 Da (calculated from sequence data); Pseudomonas aeruginosa [Nakada 2001]
- 43000 Da (2 * 43000, SDS-PAGE); Zea mays, Pseudomonas aeruginosa [Yanagisawa 1981, Nakada 2003]
- 43000 Da (2 * 43000, recombinant His-tagged wild-type enzyme, SDS-PAGE); Arabidopsis thaliana [Janowitz 2003]
- 43500 Da (1 * 43500 + 1 * 44000, SDS-PAGE); Zea mays [Yanagisawa 2001]
- 44000 Da (1 * 43500 + 1 * 44000, SDS-PAGE); Zea mays [Yanagisawa 2001]
- 44000 Da (1 * 66000 + 1 * 48000 + 1 * 44000 + 1 * 15000, SDS-PAGE); Cucumis sativus [Prasad 1986]
- 45000 Da (SDS-PAGE); Selenomonas ruminantium [Liao 2008]
- 45000 Da (gel filtration); Selenomonas ruminantium [Liao 2008]
- 46000 Da (SDS-PAGE); Enterococcus faecalis [Llacer 2007]
- 46800 Da (x * 46800, calculated from amino acid sequence); Listeria monocytogenes [Cheng 2013]
- 47000 Da (x * 36000, deglycosylated enzyme, SDS-PAGE, x * 47000, glycosylated enzyme, SDS-PAGE, monomer or dimer); Cucumis sativus [Sakakibara 2003]
- 48000 Da (1 * 66000 + 1 * 48000 + 1 * 44000 + 1 * 15000, SDS-PAGE); Cucumis sativus [Prasad 1986]
- 55000 Da (gel filtration, PAGE); Lathyrus sativus [Srivenugopal 1981]
- 56000 Da (gel filtration, Sephadex G-200); Lathyrus sativus [Srivenugopal 1981]
- 66000 Da (1 * 66000 + 1 * 48000 + 1 * 44000 + 1 * 15000, SDS-PAGE); Cucumis sativus [Prasad 1986]
- 67000 Da (gel filtration); Cucumis sativus [Sakakibara 2003]
- 70000 Da (gel filtration); Glycine max [Park 1991]
- 75000 Da (gel filtration); Zea mays [Yanagisawa 2001]
- 81000 Da (recombinant His-tagged wild-type enzyme, gel filtration); Arabidopsis thaliana [Janowitz 2003]
- 82000 Da (gel filtration); Enterococcus faecalis [Simon 1982]
- 85000 Da; Zea mays [Park 1991]
- 85000 Da (cross linkage); Pseudomonas aeruginosa [Nakada 2003]
- 85000 Da (gel filtration); Zea mays [Yanagisawa 1981]
- 89000 Da (gel filtration); Pseudomonas aeruginosa [Nakada 2003]
- 95000 Da (2 * 95000, SDS-PAGE); Oryza sativa [Chaudhuri 1985]

pH optimum:
- assay at pH 6.0, 30 min, reaction stopped by 10% trichloroacetic acid; Streptococcus sanguinis [Griswold 2009]
- 4.5; Lentilactobacillus hilgardii [Arena 2008]
- 5.5 (2fold higher actitity compared with enzyme activity at pH 7.0); Streptococcus mutans [Liu 2009a]
- 5.5-8.5; Arachis hypogaea [Sindhu 1979]
- 6; Oryza sativa [Chaudhuri 1985, Park 1991]
- 6 (assay at); Streptococcus ratti, Streptococcus mutans, Streptococcus salivarius, Streptococcus oralis, Streptococcus sobrinus, Streptococcus criceti, Streptococcus downei [Griswold 2009]
- 6.5; Zea mays, Glycine max [Yanagisawa 1981, Park 1991, Yanagisawa 2001]
- 6.5 (assay at); Selenomonas ruminantium, Pseudomonas aeruginosa, Enterococcus faecalis, Bacillus cereus, Lentilactobacillus hilgardii, Latilactobacillus sakei [Liao 2008, Landete 2008, Landete 2010]
- 6.5 (in vivo assay at); Pseudomonas aeruginosa [Landete 2008]
- 6.5-7.5; Zea mays [Smith 1969, Sindhu 1979]
- 7; Arabidopsis thaliana, Cucumis sativus [Janowitz 2003, Sakakibara 2003]
- 7.5; Glycine max, Listeria monocytogenes serotype 1/2a [Le Rudulier 1980, Soares 2016]
- 7.5 (putrescine transcarbamylase and carbamate kinase function); Lathyrus sativus [Srivenugopal 1981]
- 8 (assay at); Helicobacter pylori, Porphyromonas gingivalis, Streptococcus mutans [Jones 2010b]
- 8 (in Tris-HCl buffer); Pseudomonas aeruginosa [Nakada 2003]
- 8 (ornithine transcarbamylase function); Lathyrus sativus [Srivenugopal 1981]
- 8.5; Listeria monocytogenes [Cheng 2013]
- 8.8 (agmatine iminohydrolase function); Lathyrus sativus [Srivenugopal 1981]

pH range:
- 3.5-10.5 (more than 85% activity between pH 3.5 and 10.5); Listeria monocytogenes [Cheng 2013]
- 4.5-10.5; Zea mays [Smith 1969]
- 5-7 (AgD induction clearly enhanced at low pH values, aguA ca. 3.7fold higher in cells grown at pH 5 than that grown at pH 7, stress response pathway of this organism); Streptococcus mutans [Griswold 2006]
- 5-9; Glycine max [Le Rudulier 1980]
- 5.5-9.5 (pH 5.5: about 60% of maximal activity, pH 9.5: about 65% of maximal activity); Listeria monocytogenes serotype 1/2a [Soares 2016]
- 6 (purified enzyme shows 85% of maximum activity); Zea mays [Yanagisawa 2001]
- 6-7 (activity rapidly declining below pH 6.0 and declining less rapidly above pH 7.0); Zea mays [Yanagisawa 1981]
- 6.5-8 (89% of maximal activity at pH 6.5, 91% of maximal activity at pH 8.0); Cucumis sativus [Sakakibara 2003]
- 8 (purified enzyme shows 85% of maximum activity); Zea mays [Yanagisawa 2001]

Temperature optimum:
- 25 °C; Listeria monocytogenes [Cheng 2013]
- 28 °C; Oryza sativa [Chaudhuri 1985, Park 1991]
- 28 °C (assay at); Pseudomonas aeruginosa, Enterococcus faecalis, Bacillus cereus, Lentilactobacillus hilgardii, Latilactobacillus sakei [Landete 2008, Landete 2010]
- 28 °C (in vivo assay at); Pseudomonas aeruginosa [Landete 2008]
- 30 °C (assay at); Cucumis sativus [Sakakibara 2003]
- 35-40 °C; Arabidopsis thaliana [Janowitz 2003]
- 37 °C; Lentilactobacillus hilgardii [Arena 2008]
- 37 °C (assay at); Helicobacter pylori, Porphyromonas gingivalis, Streptococcus mutans [Jones 2010b]
- 40 °C (assay at); Selenomonas ruminantium [Liao 2008]
- 45 °C; Pseudomonas aeruginosa [Nakada 2003]
- 50 °C; Glycine max [Park 1991]
- 60 °C; Zea mays [Yanagisawa 1981, Park 1991]

Temperature range:
- 37-40 °C (AgD activity 4fold higher in Streptococcus mutans grown at 42°C than at 37°C, stress response pathway of this organism); Streptococcus mutans [Griswold 2006]
- 5-35 °C (about 65% activity at 5°C, about 90% activity at 15°C, 100% activity at 25°C, less than 40% activity at 35°C); Listeria monocytogenes [Cheng 2013]

pH stability:
- 2.5-6 (agmatine is degraded in a very limited extent when the pH values are close to 2.5, a diminution of activity is observed at pH values above 6.0, at pH values from 3.2 to 3.8, the amount of putrescine formed is 53% and 75% respectively of the maximum amount formed at pH 4.5); Lentilactobacillus hilgardii [Arena 2008]
- 6-9 (30 min, temperature below 40°C); Selenomonas ruminantium [Liao 2008]

Thermal stability:
- 33 °C (50% loss of activity after heating for 15 min); Brassica oleracea [Smith 1969]
- 4 °C (purified enzyme stable for two months); Zea mays [Yanagisawa 2001]
- 40 °C (above 40°C a noticeable diminution of activity is observed); Lentilactobacillus hilgardii [Arena 2008]
- 40 °C (below 40°C stable for 30 min, pH 6.0-9.0); Selenomonas ruminantium [Liao 2008]
- 43 °C (activity reduced by 50% on heating for 15 min); Zea mays [Smith 1969]
- 50 °C (exposure for 10 min, decrease of 50% in the activity); Zea mays [Yanagisawa 1981]
- 55 °C (retains 44% activity when exposed for 10 min, completely inactivated at 60°C under the same conditions); Arachis hypogaea [Sindhu 1979]

Stability:
- highly unstable; Cucumis sativus [Prasad 1986]
- highly unstable even in presence of glycerol, dithiothreitol and Mg2+, freeze-thawing and dialysis lead to considerable loss of activity; Lathyrus sativus [Srivenugopal 1981]

Storage:
- -20°C purified enzyme lost 40% activity within 15 days; Oryza sativa [Chaudhuri 1985]
- 25°C, purified enzyme, 6 h, 80% loss of activity; Listeria monocytogenes [Cheng 2013]
- 4°C purified enzyme lost all component activities within 48 h; Lathyrus sativus [Srivenugopal 1981]
- 4°C, purified enzyme lost 30% of the activity in 3 days; Zea mays, Glycine max [Yanagisawa 1981, Park 1991]
- 4°C, purified enzyme, 2 months, stable; Cucumis sativus [Sakakibara 2003]
- 4°C, purified enzyme, at least 1 month, 15% loss of activity; Listeria monocytogenes [Cheng 2013]

Crystal structure:
- crystal structures of both the unliganded wild-type enzyme and a catalytic mutant of agmatine deiminase with the substrate, agamatine, bound; Campylobacter jejuni subsp. jejuni serotype O:2 [Shek 2017]
- hanging drop vapour diffusion method with in 50 mM Tris-HCl, pH 7.45, 1 mM dithiothreitol and 20 mM NaCl; Enterococcus faecalis [Llacer 2007]
- to 2.1 A resolution. Residue D198 is the key residue for agmatine recognition; Helicobacter pylori [Jones 2010a]

Cloning:
- DNA and amino acid sequence determination and analysis, expression as C-terminally His-tagged wild-type and mutant enzymes in Escherichia coli; Arabidopsis thaliana [Janowitz 2003]
- expressed in Escherichia coli BL21 (DE3) cells; Enterococcus faecalis [Llacer 2007]
- expressed in Escherichia coli Rosetta (DE3) cells; Listeria monocytogenes [Cheng 2013]
- expression in Escherichia coli; Helicobacter pylori, Pseudomonas aeruginosa PA14 [Jones 2010a, Williams 2010]
- expression in Escherichia coli BL21(DE3); Listeria monocytogenes serotype 1/2a [Soares 2016]
- expression in Escherichia coli DH10B; Streptococcus mutans [Griswold 2006]
- expression in Escherichia coli strain DE3; Selenomonas ruminantium [Liao 2008]
- expression of the wild-type enzyme and the C315S mutant enzyme in Escherichia coli BL21 (DE3); Campylobacter jejuni subsp. jejuni serotype O:2 [Shek 2017]
- expression of wild type PAO1 in Escherichia coli XL1-Blue; Pseudomonas aeruginosa [Nakada 2001]

Purification:
- 2470fold; Cucumis sativus [Sakakibara 2003]
- enzyme purified from shoots grown in the dark by DE52 column chromatography, Sephadex G-100 column chromatography and agmatine-epoxy-Sepharose 6B column chromatography; Zea mays [Yanagisawa 2001]
- HisTrap Ni-affinity column chromatography and Superdex 200 HR gel filtration; Enterococcus faecalis [Llacer 2007]
- nickel-chelated agarose gel column chromatography; Listeria monocytogenes [Cheng 2013]
- recombinant His-tagged wild-type and mutant enzymes from Escherichia coli by Ni2+-chelate affinity chromatography; Arabidopsis thaliana [Janowitz 2003]
- strain PAO4495, 21fold purified to near homogeneity, gel filtration; Pseudomonas aeruginosa [Nakada 2003]
- the protein is recombinantly expressed, lysed by sonication, and then purified by a combination of anion exchange, heparin affinity, and gel filtration; Helicobacter pylori, Porphyromonas gingivalis, Streptococcus mutans [Jones 2010b]

References:
[Le Rudulier 1980] Le Rudulier, D.; Goas, G. Biogenese de la N-carbamylputrescine et de la putrescine dans les plantules de Glycine max (L.) Merr (1980), Physiol. Veg., 18, 609-616.
[Smith 1969] Smith, T.A. Agmatine iminohydrolase in maize (1969), Phytochemistry, 8, 2111-2117.
[Sindhu 1979] Sindhu, R.K.; Desai, H.V. Purification and properties of agmatine iminohydrolase from groundnut cotyledons (1979), Phytochemistry, 18, 1937-1938.
[Yanagisawa 1981] Yanagisawa, H.; Suzuki, Y. Corn agmatine iminohydrolase. Purification and properties (1981), Plant Physiol., 67, 697-700.
[Srivenugopal 1981] Srivenugopal, K.S.; Adiga, P.R. Enzymic conversion of agmatine to putrescine in Lathyrus sativus seedlings. Purification and properties of a multifunctional enzyme (putrescine synthase) (1981), J. Biol. Chem., 256, 9532-9541.
[Simon 1982] Simon, J.P.; Stalon, V. Enzymes of agmatine degradation and the control of their synthesis in Streptococcus faecalis (1982), J. Bacteriol., 11, 676-681.
[Legaz 1983] Legaz, M.E.; Iglesias, A.; Vicente, C. Regulation of agmatine iminohydrolase of Evernia prunastri by L-arginine metabolites (1983), Z. Pflanzenphysiol., 110, 53-59.
[Chaudhuri 1985] Chaudhuri, M.M.; Ghosh, B. Agmatine deiminase in rice seedlings (1985), Phytochemistry, 24, 2433-2435.
[Prasad 1986] Prasad, G.L.; Adiga, P.R. Purification and characterization of putrescine synthase from cucumber seedlings. A multifunctional enzyme involved in putrescine biosynthesis (1986), J. Biosci., 10, 373-391.
[Park 1991] Park, K.H.; Cho, Y.D. Purification of monomeric agmatine iminohydrolase from soybean (1991), Biochem. Biophys. Res. Commun., 174, 32-36.
[Nakada 2003] Nakada, Y.; Itoh, Y. Identification of the putrescine biosynthetic genes in Pseudomonas aeruginosa and characterization of agmatine deiminase and N-carbamoylputrescine amidohydrolase of the arginine decarboxylase pathway (2003), Microbiology, 149, 707-714.
[Janowitz 2003] Janowitz, T.; Kneifel, H.; Piotrowski, M. Identification and characterization of plant agmatine iminohydrolase, the last missing link in polyamine biosynthesis of plants (2003), FEBS Lett., 544, 258-261.
[Sakakibara 2003] Sakakibara, Y.; Yanagisawa, H. Agmatine deiminase from cucumber seedlings is a mono-specific enzyme: purification and characteristics (2003), Protein Expr. Purif., 30, 88-93.
[Nakada 2001] Nakada, Y.; Jiang, Y.; Nishijyo, T.; Itoh, Y.; Lu, C.D. Molecular characterization and regulation of the aguBA operon, responsible for agmatine utilization in Pseudomonas aeruginosa PAO1 (2001), J. Bacteriol., 183, 6517-6524.
[Griswold 2006] Griswold, A.R.; Jameson-Lee, M.; Burne, R.A. Regulation and physiologic significance of the agmatine deiminase system of Streptococcus mutans UA159 (2006), J. Bacteriol., 188, 834-841.
[Yanagisawa 2001] Yanagisawa, H. Agmatine deiminase from maize shoots: purification and properties (2001), Phytochemistry, 56, 643-647.
[Llacer 2007] Llacer, J.L.; Polo, L.M.; Tavarez, S.; Alarcon, B.; Hilario, R.; Rubio, V. The gene cluster for agmatine catabolism of Enterococcus faecalis: study of recombinant putrescine transcarbamylase and agmatine deiminase and a snapshot of agmatine deiminase catalyzing its reaction (2007), J. Bacteriol., 189, 1254-1265.
[Liao 2008] Liao, S.; Poonpairoj, P.; Ko, K.; Takatuska, Y.; Yamaguchi, Y.; Abe, N.; Kaneko, J.; Kamio, Y. Occurrence of agmatine pathway for putrescine synthesis in Selenomonas ruminatium (2008), Biosci. Biotechnol. Biochem., 72, 445-455.
[Arena 2008] Arena, M.E.; Landete, J.M.; Manca de Nadra, M.C.; Pardo, I.; Ferrer, S. Factors affecting the production of putrescine from agmatine by Lactobacillus hilgardii XB isolated from wine (2008), J. Appl. Microbiol., 105, 158-165.
[Landete 2008] Landete, J.M.; Arena, M.E.; Pardo, I.; Manca de Nadra, M.C.; Ferrer, S. Comparative survey of putrescine production from agmatine deamination in different bacteria (2008), Food Microbiol., 25, 882-887.
[Liu 2009a] Liu, Y.; Zeng, L.; Burne, R.A. AguR is required for induction of the Streptococcus mutans agmatine deiminase system by low pH and agmatine (2009), Appl. Environ. Microbiol., 75, 2629-2637.
[Griswold 2009] Griswold, A.R.; Nascimento, M.M.; Burne, R.A. Distribution, regulation and role of the agmatine deiminase system in mutans streptococci (2009), Oral Microbiol. Immunol., 24, 79-82.
[Jones 2010a] Jones, J.E.; Causey, C.P.; Lovelace, L.; Knuckley, B.; Flick, H.; Lebioda, L.; Thompson, P.R. Characterization and inactivation of an agmatine deiminase from Helicobacter pylori (2010), Bioorg. Chem., 38, 62-73.
[Liu 2009b] Liu, Y.; Burne, R.A. Multiple two-component systems of Streptococcus mutans regulate agmatine deiminase gene expression and stress tolerance (2009), J. Bacteriol., 191, 7363-7366.
[Williams 2010] Williams, B.J.; Du, R.H.; Calcutt, M.W.; Abdolrasulnia, R.; Christman, B.W.; Blackwell, T.S. Discovery of an operon that participates in agmatine metabolism and regulates biofilm formation in Pseudomonas aeruginosa (2010), Mol. Microbiol., 76, 104-119.
[Jones 2010b] Jones, J.E.; Dreyton, C.J.; Flick, H.; Causey, C.P.; Thompson, P.R. Mechanistic studies of agmatine deiminase from multiple bacterial species (2010), Biochemistry, 49, 9413-9423.
[Landete 2010] Landete, J.M.; Arena, M.E.; Pardo, I.; Manca de Nadra, M.C.; Ferrer, S. The role of two families of bacterial enzymes in putrescine synthesis from agmatine via agmatine deiminase (2010), Int. Microbiol., 13, 169-177.
[del Rio 2015] del Rio, B.; Linares, D.M.; Ladero, V.; Redruello, B.; Fernandez, M.; Martin, M.C.; Alvarez, M.A. Putrescine production via the agmatine deiminase pathway increases the growth of Lactococcus lactis and causes the alkalinization of the culture medium (2015), Appl. Microbiol. Biotechnol., 99, 897-905.
[Marchenko 2015] Marchenko, M.; Thomson, A.; Ellis, T.N.; Knuckley, B.; Causey, C.P. Development of a clickable activity-based protein profiling (ABPP) probe for agmatine deiminases (2015), Bioorg. Med. Chem., 23, 2159-2167.
[Cheng 2013] Cheng, C.; Chen, J.; Fang, C.; Xia, Y.; Shan, Y.; Liu, Y.; Wen, G.; Song, H.; Fang, W. Listeria monocytogenes aguA1, but not aguA2, encodes a functional agmatine deiminase: biochemical characterization of its catalytic properties and roles in acid tolerance (2013), J. Biol. Chem., 288, 26606-26615.
[Chen 2013] Chen, J.; Chen, F.; Cheng, C.; Fang, W. Prevalence of the lmo0036-0043 gene cluster encoding arginine deiminase and agmatine deiminase systems in Listeria monocytogenes (2013), New Microbiol., 36, 187-192.
[Suarez 2013] Suarez, C.; Espariz, M.; Blancato, V.S.; Magni, C.; PLoS ONE 8, e76170 (2013) Expression of the agmatine deiminase pathway in Enterococcus faecalis is activated by the AguR regulator and repressed by CcpA and PTS(Man) systems
[Perez 2017] Perez, M.; Ladero, V.; Del Rio, B.; Redruello, B.; de Jong, A.; Kuipers, O.; Kok, J.; Martin, M.C.; Fernandez, M.; Alvarez, M.A. The relationship among tyrosine decarboxylase and agmatine deiminase pathways in Enterococcus faecalis (2017), Front. Microbiol., 8, 2107 .
[Soares 2016] Soares, C.A.; Knuckley, B. Mechanistic studies of the agmatine deiminase from Listeria monocytogenes (2016), Biochem. J., 473, 1553-1561 .
[Shek 2017] Shek, R.; Dattmore, D.A.; Stives, D.P.; Jackson, A.L.; Chatfield, C.H.; Hicks, K.A.; French, J.B. Structural and functional basis for targeting Campylobacter jejuni agmatine deiminase to overcome antibiotic resistance (2017), Biochemistry, 56, 6734-6742 .